Probable dimethyl sulfoxide reductase chain ynfF (ynfF, b1588, UniProt P77783); also called DMSO reductase

Organism: Escherichia coli K-12 MG1655
EC: 1.8.99.-
Location: Cell membrane; Peripheral membrane protein; Cytoplasmic side
General function: Involved in dimethyl sulfoxide reductase activity
Specific function: Terminal reductase during anaerobic growth on various sulfoxide and N-oxide compounds

Reactions:
Selenite + Water + Acceptor <=> Selenate + Reduced acceptor
Dimethyl sulfoxide + Menaquinol 8 => Dimethyl sulfide + Water + Menaquinone 8
Menaquinol 8 + Selenocystathionine => Water + Menaquinone 8 + Selenite

Metabolites:
Dimethyl sulfide; Dimethyl sulfoxide; Hydrogen ion; Menaquinol 8; Selenite; Selenocystathionine; Trimethylamine; Trimethylamine N-Oxide; Water

Gene Ontology:
Function: 4 iron, 4 sulfur cluster binding; binding; catalytic activity; cation binding; dimethyl sulfoxide reductase activity; electron carrier activity; ion binding; iron-sulfur cluster binding; metal cluster binding; metal ion binding; molybdenum ion binding; oxidoreductase activity; oxidoreductase activity, acting on a sulfur group of donors; transition metal ion binding
Process: metabolic process; oxidation reduction

References:
PMID 9097039, PMID 9278503, PMID 16738553, PMID 17218314